Organism: Schizosaccharomyces pombe
Source: Gene Ontology annotations (PomBase)

Targets (1):
- cdc2 (SPBC11B10.09), cyclin-dependent protein kinase Cdk1/Cdc2: target of phosphoprotein phosphatase activity, direct assay, during or as part of positive regulation of G2/M transition of mitotic cell cycle, PMID 22665807; target of protein tyrosine phosphatase activity, direct assay, during or as part of positive regulation of G2/M transition of mitotic cell cycle, PMID 1464318; target of protein tyrosine phosphatase activity, direct assay, during or as part of positive regulation of G2/M transition of mitotic cell cycle, PMID 1703321; target of protein tyrosine phosphatase activity, direct assay, PMID 1756737; target of protein tyrosine phosphatase activity, direct assay, PMID 1819507; target of protein tyrosine phosphatase activity, mutant phenotype, during or as part of positive regulation of G2/M transition of mitotic cell cycle, PMID 9042863

Protein: cdc25
Regulator gene: SPAC24H6.05, protein tyrosine phosphatase Cdc25
